TNS2
Organism: Homo sapiens
Identifier: Q63HR2
Protein name: Tensin-2

Regulation collected from pathway and interaction resources:
AXL (Tyrosine-protein kinase receptor UFO) activates TNS2 [HPRD, InnateDB, Lit-BM-17, PhosphoPoint, REACH, SIGNOR, SignaLink3; PMID 12470648, 30419905, 23331499]
ERBB3 (Receptor tyrosine-protein kinase erbB-3) acts on TNS2 [DOMINO, HINT, PhosphoPoint, SPIKE; PMID 16273093, 22973453]
ERBB2 (Receptor tyrosine-protein kinase erbB-2) acts on TNS2 [DOMINO, PhosphoPoint, SPIKE; PMID 16273093]
FGFR1 (Fibroblast growth factor receptor 1) acts on TNS2 [HPRD, PhosphoPoint; PMID 15117958]
AR (Androgen receptor) regulates transcription of TNS2 [HTRIdb; PMID 20610535]
Phosphorylation at Tyr483 by AXL [REACH, SIGNOR; PMID 30419905]
Binding partners, no direction known: DLC1 [HINT, Lit-BM-17; PMID 16951145, 22645138]; GFI1B [HPRD, SPIKE; PMID 16713569]; ITGB1 [DOMINO, SPIKE; PMID 12606711]; ITGB3 [DOMINO, HPRD, SPIKE; PMID 12606711]; ITGB5 [DOMINO, HPRD, SPIKE; PMID 12606711]; ITGB7 [DOMINO, HPRD, InnateDB, LMPID, SPIKE; PMID 12606711]; KPRP [HuRI, IntAct; PMID 27107012, 32296183]; KRTAP1-3 [HuRI, IntAct; PMID 27107012, 32296183]; KRTAP12-2 [HuRI, IntAct; PMID 25416956, 32296183]; OTX1 [HuRI, IntAct; PMID 27107012, 32296183]; TEKT5 [HuRI, IntAct; PMID 25416956, 32296183]; ZNF417 [HuRI, IntAct; PMID 25416956, 32296183]; ZNF587 [HuRI, IntAct; PMID 25416956, 32296183]

Intercellular roles and location: intracellular, intracellular intercellular related, plasma membrane
SignaLink pathways: Receptor tyrosine kinase